Organism: Pseudomonas paraeruginosa PA7
EC: 2.5.1.-

Reactions catalysed:
4-Hydroxybenzoic acid + Octaprenyl diphosphate => Pyrophosphate + 3-Octaprenyl-4-hydroxybenzoate

Function:
Catalyzes the prenylation of para-hydroxybenzoate (PHB) with an all-trans polyprenyl group. Mediates the second step in the final reaction sequence of ubiquinone-8 (UQ-8) biosynthesis, which is the condensation of the polyisoprenoid side chain with PHB, generating the first membrane-bound Q intermediate 3-octaprenyl-4-hydroxybenzoate.

Enzyme or complex: 4-hydroxybenzoate octaprenyltransferase (ubiA, UniProt A6VEG6)